Regulon: HutC regulon
Species: Shewanella sp W3-18-1
Database: RegPrecise 3
Biological process: Histidine utilization
Effector: cis-Urocanic acid
Regulator family: GntR/Others
Regulator locus tag: Sputw3181_3999
Regulog: HutC - Shewanellaceae
Regulator type: Transcription factor
Regulation mode: repressor
Size: 4 genes in 2 operons
Method: comparative genomics reconstruction; positions are relative to the first gene's start codon

Regulated operons:
Operon hutI
  Sites: TAGCTTGTATATACAAGTAA at -96 (score 6.5); ATACAAGTAAATACAAGCCA at -86 (score 4.4)
  hutI (Sputw3181_4000): Imidazolonepropionase (EC 3.5.2.7)
Operon hutC-hutU-hutH
  Sites: TGGCTTGTATTTACTTGTAT at -168 (score 5.5); TTACTTGTATATACAAGCTA at -158 (score 6.1)
  hutC (Sputw3181_3999): Histidine utilization repressor, GntR family
  hutU (Sputw3181_3998): Urocanate hydratase (EC 4.2.1.49)
  hutH (Sputw3181_3997): Histidine ammonia-lyase (EC 4.3.1.3)
